Organism: Bacillus clausii KSM-K16
Source: RegPrecise 3
Regulator type: RNA regulatory element
Size: 1 genes in 1 operons
Method: comparative genomics reconstruction; positions are relative to the first gene's start codon

Regulated operons:
Operon valS
  Element: ATAAAAAGCGATGAG... at -265 (score 128.1)
  valS (ABC2621): Valyl-tRNA synthetase (EC 6.1.1.9)

Regulon: T-box(Val) regulon
Biological process: Amino acid metabolism
Effector: Val-tRNA
Regulator family: RF00230
Regulog: T-box(Val) - Bacillales
